Kinase: PHKB (phosphorylase kinase regulatory subunit beta)
Organism: Oryctolagus cuniculus
Source: PhosphoSitePlus kinase-substrate dataset
Notation: residue and position, then seven residues on each side, with modifiable residues in lower case

Substrates (1):
- PHKB (phosphorylase kinase regulatory subunit beta): S12 TGLMAEVsWKVLERR (in vitro); S700 HSKVKRQsSTSNAPE in Glyco_hydro_15 (in vitro); S27 ARTKRSGsVYEPLKS (in vitro)
